Pathway figure: Model of the plant’s responses to mineral nutrient deficiency
Paper: Source-to-sink transport of sugar and regulation by environmental factors. Remi Lemoine, et al. Front Plant Sci. 2013;4:272. PMC3721551, F2
Automatic matches of the figure's words to Homo sapiens gene names (unchecked): AKT3, AKT2

Caption: Model of the plant’s responses to mineral nutrient deficiency. (A) Response to nitrate and phosphorus deficiency: deficiency in nitrogen and phosphorus leads to reduced photosynthesis, accumulation of sugars in source leaves, increased carbon allocation to the roots and a higher root/shoot ratio. Moreover, phosphorus limitation induces an adaptation of the root system architecture: root hairs initiate and elongate, which increases the root surface area. AtSUC2 (green circle) is a component of the sugar-signaling pathway in the response to phosphorus starvation. (B) Response to magnesium and potassium deficiency: Mg deficiency increases the concentration of soluble sugars and starch in leaves and reduces leaf growth. Mg deficiency impacts sugar metabolism, as well as sucrose export to the roots. Mg deficiency reduces the Mg-ATP availability and the activity of H+-ATPase, thus reducing the driving force for sucrose phloem loading. AKT2/3 potassium channels affect sugar loading and long-distance transport by regulating the H+/sucrose transporter. Conversely, K+-limitation rarely results in starch accumulation. MC, mesophyll cell; CC, companion cell; PP, parenchyma phloem; MC, mesophyll cell.
